erdafitinib
organism not stated, Comparative Toxicogenomics Database, MeSH C000604580

Erdafitinib results in decreased activity of protein:
- FGFR1, FGFR2, FGFR3, FGFR4 (PMID 34189909)
